Regulon: mini-ykkC regulon
Species: Gloeobacter violaceus PCC 7421
Database: RegPrecise 3
Biological process: Multidrug resistance
Regulator family: RF01068
Regulog: mini-ykkC - Cyanobacteria
Regulator type: RNA regulatory element
Size: 1 genes in 1 operons
Method: comparative genomics reconstruction; positions are relative to the first gene's start codon

Regulated operons:
Operon ykkC
  Element: ACGGTGGGGACGACC... at -68 (score 46.5)
  ykkC (gll2987): Quaternary ammonium compound-resistance protein sugE
